Pathway figure: Schematic depiction of the mTOR signaling network
Paper: Current Coverage of the mTOR Pathway by Next-Generation Sequencing Oncology Panels. Rita Seeboeck, et al. Int J Mol Sci. 2019 Feb;20(3):690. PMC6387057, F1
Automatic matches of the figure's words to Homo sapiens gene names (unchecked): MTOR, DEPTOR, RHEB, SKI, CAD, TFEB

Caption: Schematic depiction of the mTOR signaling network. (A) The most important upstream signals of mTOR signaling are cellular stress, growth factors, and amino acids for the mTORC1 complex, and the insulin/PI3K pathway for mTORC2. Genes of special interest for NGS, due to their mutation frequency, are shown with a red border. No prominent pattern of a section specifically affected by these mutations is obvious. To the best of our best knowledge, no companion diagnostic between a specific mutation and treatment is currently applicable. However, a variety of inhibitors (green) affecting the network at different points are known: Inhibitors affecting AKT, mTORC1/mTORC2, PI3K, PI3K/mTOR, and mTORC1 inhibitors like rapamycin and rapalogs [,]; and (B) the widespread downstream network of mTORC1 and mTORC2 is shown. mTORC1 is involved both in supporting anabolic processes via influencing nucleotide, lipid and protein synthesis, as well as suppressing catabolic processes, mainly autophagy. mTORC2, under the coregulation of AKT, is known to mainly affect cell survival, proliferation and growth, and the specifically the regulation of the cytoskeleton.
